CTTN: innate immunity interactions
Curated in InnateDB. Organism: Homo sapiens.

- ARHGAP8 physically associates with CTTN (physical association). pull down, epithelial cell, cervical cancer cell line, PMID 15064355
- ARHGAP8 physically associates with CTTN (physical association). pull down, epithelial cell, embryonic kidney cell line, PMID 15064355
- CTTN physically associates with ANKZF1 (physical association). two hybrid, PMID 16169070
- CTTN physically associates with ARHGAP8 (physical association). pull down, epithelial cell, cervical cancer cell line, PMID 15064355
- CTTN physically associates with CHD3 (physical association). two hybrid, PMID 16169070
- CTTN physically associates with CRK (physical association). coimmunoprecipitation, epithelial cell, carcinoma cell line, PMID 11439336
- CTTN physically associates with EPS8 (physical association). coimmunoprecipitation, epithelial cell, carcinoma cell line, PMID 11439336
- CTTN physically associates with GRB2 (physical association). coimmunoprecipitation, epithelial cell, carcinoma cell line, PMID 11439336
- CTTN physically associates with MET (physical association). coimmunoprecipitation, epithelial cell, carcinoma cell line, PMID 11439336
- CTTN physically associates with NCF1 (physical association). coimmunoprecipitation, smooth muscle cell, arterial smooth muscle, PMID 15618548
- CTTN physically associates with WIPF1 (physical association). anti bait coimmunoprecipitation, epithelial cell, embryonic kidney cell line, PMID 12620186
- KCNA2 physically associates with CTTN (physical association). coimmunoprecipitation, epithelial cell, embryonic kidney cell line, PMID 12151401